Reaction: N6-Acetyl-LL-2,6-diaminoheptanedioate + 2-Oxoglutarate <=> N-Acetyl-L-2-amino-6-oxopimelate + L-Glutamate
KEGG reaction R04467

[Equation]
N6-Acetyl-LL-2,6-diaminoheptanedioate + 2-Oxoglutarate <=> N-Acetyl-L-2-amino-6-oxopimelate + L-Glutamate

[Compounds]
L-Glutamate (C00025, C5H9NO4)
2-Oxoglutarate (C00026, C5H6O5)
N6-Acetyl-LL-2,6-diaminoheptanedioate (C04390, C9H16N2O5)
N-Acetyl-L-2-amino-6-oxopimelate (C05539, C9H13NO6)

[Substrate-product pairs]
L-Glutamate / 2-Oxoglutarate (RC00006)
N6-Acetyl-LL-2,6-diaminoheptanedioate / N-Acetyl-L-2-amino-6-oxopimelate (RC00006)

[Pathways]
Lysine biosynthesis (map00300)
Metabolic pathways (map01100)
Biosynthesis of secondary metabolites (map01110)
Biosynthesis of amino acids (map01230)

[Modules]
Lysine biosynthesis, acetyl-DAP pathway, aspartate => lysine (M00525)

[Enzymes]
(EC 2.6.1.-)

[Orthologs]
aminotransferase (patA, K00841)

[Cross-references]
RHEA: 25318
